Curated chemical-gene interactions, Comparative Toxicogenomics Database
Organism: Rattus norvegicus

Interactions in context:
- the compound affects the reaction [FGF1 protein binds to FGFR1 protein] (PMID 10336501)
- the compound affects the reaction [FGF1 protein binds to FGFR4 protein] (PMID 10336501)
- the compound affects the reaction [FGF2 protein binds to FGFR1 protein] (PMID 10336501)
- the compound affects the reaction [FGF2 protein binds to FGFR4 protein] (PMID 10336501)

Effects on cell and tissue processes:
- the compound inhibits the reaction [Hydrogen Peroxide results in increased apoptotic DNA fragmentation], in Mesangial Cells (PMID 10469363)
- the compound inhibits the reaction [Hydrogen Peroxide results in increased apoptotic process], in Mesangial Cells (PMID 10469363)
- the compound results in decreased cell population proliferation, in Lung, Pericytes (PMID 10926548)
- [Silicon Dioxide results in decreased heparan sulfate proteoglycan metabolic process] which results in increased sulfation of the compound, in Lung, Epithelium (PMID 29673857)

Compound: Heparan Sulfate Proteoglycans (MeSH D019812)
